5,6,7,8-Tetrahydromethanopterin
KEGG compound C01217
Also called: H4MPT; THMPT; Tetrahydromethanopterin

## Properties
* Formula: C30H45N6O16P
* Exact mass: 776.2630
* Mol weight: 776.68

## Reactions
* 5,6,7,8-Tetrahydromethanopterin + NADP+ <=> 7,8-Dihydromethanopterin + H+ + NADPH (R03388, EC 1.5.1.47)
* Formylmethanofuran + 5,6,7,8-Tetrahydromethanopterin <=> Methanofuran + 5-Formyl-5,6,7,8-tetrahydromethanopterin (R03390, EC 2.3.1.101)
* 5-Methyl-5,6,7,8-tetrahydromethanopterin + Coenzyme M + 2 Sodium cation(side 1) <=> 5,6,7,8-Tetrahydromethanopterin + 2-(Methylthio)ethanesulfonate + 2 Sodium cation(side 2) (R04347, EC 7.2.1.4)
* 5,6,7,8-Tetrahydromethanopterin + Formaldehyde <=> 5,10-Methylenetetrahydromethanopterin + H2O (R08058, EC 4.2.1.147)
* Acetyl-CoA + 5,6,7,8-Tetrahydromethanopterin <=> CoA + 5-Methyl-5,6,7,8-tetrahydromethanopterin + CO (R09096)
* L-Serine + 5,6,7,8-Tetrahydromethanopterin <=> 5,10-Methylenetetrahydromethanopterin + Glycine + H2O (R09099, EC 2.1.2.1)
* ATP + 5,6,7,8-Tetrahydromethanopterin + L-Glutamate <=> ADP + Orthophosphate + Tetrahydrosarcinapterin (R09594, EC 6.3.2.33)
* 5,6,7,8-Tetrahydromethanopterin + NAD+ <=> 7,8-Dihydromethanopterin + NADH + H+ (R10332, EC 1.5.1.47)
* 5,6,7,8-Tetrahydromethanopterin + Acceptor <=> 7,8-Dihydromethanopterin + Reduced acceptor (R10802, EC 1.5.99.15)
* Methyl-Co(III) corrinoid protein + 5,6,7,8-Tetrahydromethanopterin <=> 5-Methyl-5,6,7,8-tetrahydromethanopterin + Co(I) corrinoid protein (R12999, EC 2.1.1.384)

## Pathways
* Methane metabolism (map00680)
* Folate biosynthesis (map00790)
* Metabolic pathways (map01100)
* Microbial metabolism in diverse environments (map01120)
* Carbon metabolism (map01200)
* Biosynthesis of cofactors (map01240)

## Classification
* Compounds with biological roles > Vitamins and cofactors > Cofactors > Coenzymes

## Cross-references
* CAS: 92481-94-2
* PubChem: 4439
* NIKKAJI: J1.153.548H
